Maprotiline hydrochloride (JP19/USP)
KEGG drug D00818
Also called: Ludiomil (TN)

Properties
Formula: C20H23N. HCl
Exact mass: 313.1597
Mol weight: 313.86

Efficacy
Antidepressant, Selective noradrenaline reuptake inhibitor (NRI)

Diseases
Major depressive disorder

Targets
SLC6A2 (NAT1)

Pathways of the targets
Synaptic vesicle cycle (hsa04721)

Metabolism
Enzyme: CYP2D6

Class
Neuropsychiatric agent
DG01730  Non-selective monoamine reuptake inhibitor
DG01729  Tetracyclic antidepressant
Metabolizing enzyme substrate
DG01644  CYP2D6 substrate

Classification
Anatomical Therapeutic Chemical (ATC) classification > N NERVOUS SYSTEM > N06 PSYCHOANALEPTICS > N06A ANTIDEPRESSANTS > N06AA Non-selective monoamine reuptake inhibitors > N06AA21 Maprotiline
USP drug classification > Antidepressants > Antidepressants, Other > Maprotiline
Therapeutic category of drugs in Japan > 1  Agents affecting nervous system and sensory organs > 11  Agents affecting central nervous system > 117  Psychotropics > 1179  Others
Drug groups > Neuropsychiatric agent > DG01730  Non-selective monoamine reuptake inhibitor > DG00941  Maprotiline
Drug groups > Neuropsychiatric agent > DG01729  Tetracyclic antidepressant > DG00941  Maprotiline
Drug groups > Metabolizing enzyme substrate > DG01644  CYP2D6 substrate > DG00941  Maprotiline
Drug classes > Neuropsychiatric agent > DG01730  Non-selective monoamine reuptake inhibitor
Target-based classification of drugs > Transporters > Solute carrier family > SLC6 > SLC6A2 (NAT1)
Drugs listed in the Japanese Pharmacopoeia > Chemicals
Drug metabolizing enzymes and transporters [br08309.html] > Drug metabolizing enzymes

Comment
Therapeutic category: 1179
ATC code: N06AA21
Chemical structure group: DG00941
Product (DG00941): D00818<JP>

Cross-references
CAS: 10347-81-6
PubChem: 7847883
ChEBI: 6691
LigandBox: D00818
NIKKAJI: J245.033J
